L-methionine degradation II

Organism: Arabidopsis thaliana
Source: AraCyc PMN 17

Identifier: PWY-701
Pathway class: L-methionine Degradation
References: PMID 17030798, 17914603, 16511092, 1953661, 19797936

Summary:
Supporting evidence for this pathway in Arabidopsis thaliana col: Enzyme(s) that catalyzes one or more of the key reactions in this pathway were predicted in Arabidopsis thaliana col. Summary from MetaCyc: L-methionine can be catabolized by several possible pathways. One of these pathways is a single reaction in which L-methionine is simultaneously deaminated and dethiomethylated to 2-oxobutanoate, catalyzed by EC 4.4.1.11. Methionine γ-lyase (MGL) is widely distributed in bacteria, especially in Pseudomonas spp., and is also found in archaea [PMID 17914603], fungi [PMID 5370277, 11928962, 19048340] and plants [PMID 17030798]. Bacteria, archaea, plants and protozoans produce an intracellular enzyme, while fungi produce an extracellular version. Crystal structures have been reported from Pseudomonas putida [PMID 8440, 17289792], Citrobacter freundii [PMID 16511092], Trichomonas vaginalis [PMID 1953661], and Entamoeba histolytica [PMID 17012806, 18678935]. The pathway has been characterized in Pseudomonas putida [PMID 6742420, 3309561, 3657560], and has also been observed in Arabidopsis thaliana, the first such report from plants [PMID 17030798]. The MGL enzyme, which is not produced by mammals, has been used in cancer therapy, depriving L-methionine from cancer cells, which become methionine dependent and eventually follow apoptosis due to methionine limitation [PMID 8242623, 14585259, 20146062, 25250324]. The enzyme demonstrated antitumour efficacy in a number of methionine-dependent cancer cell lines including lung cancer, colon cancer, kidney cancer, brain cancer, prostate cancer, melanoma and fibrosarcoma [PMID 9056489, 10473100, 10825143, 10770644, 12768189]. A fusion protein of MGL linked to annexin-V has been used successfully [PMID 19797936].

Steps:
1. L-methionine => methanethiol + (Z)-2-aminobutenoate + H+ (RXN-14301)
   no enzyme is linked to this step in the database
2. (Z)-2-aminobutenoate => 2-iminobutanoate (RXN-15121; spontaneous)
3. 2-iminobutanoate + H2O => 2-oxobutanoate + ammonium (EC 3.5.99.10; RXN-15123; spontaneous)

Genes (1): MGL
